AT1G73610, GDSL esterase/lipase (Arabidopsis thaliana)

Lipid-related gene in the LIPID MAPS Proteome Database (LMP010276). Gene ID 843695. UniProt Q9C9V0.

Synonyms: F25P22.2; F25P22_2
Alternate names: GDSL esterase/lipase
EC Number: 3.1.1.-
Similarity: Belongs to the 'GDSL' lipolytic enzyme family. {ECO:0000305}.
Subcellular Location: Secreted {ECO:0000305}.
BioCyc pathways: triacylglycerol degradation
GO function: lipase activity (IEA)
GO process: lipid catabolic process (IEA)
GO component: extracellular region (IEA)
Domains: Lipase, GDSL; Lipase, GDSL, active site